Relations of Homo sapiens SNX25 in Comparative Toxicogenomics Database, through Pathway Commons
This database curates links between chemicals and genes. Its gene-to-gene pairs are inferred by rule, often only because both genes are linked to the same chemical, so the cited papers may not show a direct effect.

SNX25 has its expression controlled by NOG [PMID 27188386].
SNX25 is affected by (-)-epigallocatechin 3-gallate [PMID 22079256]; 17beta-hydroxy-5alpha-androstan-3-one [PMID 29581250]; 4,4'-sulfonyldiphenol [PMID 31601247]; Aflatoxin B2 alpha [PMID 30157460]; CGP 52608 [PMID 28238834]; FR900359 [PMID 37730182]; Vincristine [PMID 23649840]; acrylamide [PMID 32763439]; aristolochic acid A [PMID 33212167]; benzo[a]pyrene [PMID 20064835, 27901495]; benzo[a]pyrene diol epoxide I [PMID 19150397]; benzo[e]pyrene [PMID 30157460]; cadmium atom [PMID 23369406]; calcitriol [PMID 21592394]; copper(II) sulfate [PMID 19549813]; coumestrol [PMID 19167446]; dicrotophos [PMID 28302478]; dorsomorphin [PMID 27188386]; doxorubicin [PMID 29803840]; ethyl methanesulfonate [PMID 23649840]; formaldehyde [PMID 23649840]; fulvestrant [PMID 31601247]; hydrogen peroxide [PMID 20044591]; methapyrilene [PMID 30157460]; methotrexate [PMID 24449571].
SNX25 is affected by methyl methanesulfonate [PMID 23649840]; methylmercury chloride [PMID 28001369]; panobinostat [PMID 26272509, 27188386]; potassium chromate [PMID 22079256]; sulindac [PMID 11906190]; sunitinib [PMID 31533062]; testosterone [PMID 21592394]; trichostatin A [PMID 24935251, 26272509, 27188386, 28542535]; urethane [PMID 28818685]; valproic acid [PMID 23179753, 24383497, 26272509, 27188386, 28001369, 29154799]; vorinostat [PMID 26272509, 27188386].
SNX25 is in a complex with RORA.